EC 3.1.26.11: tRNase Z (BRENDA) (part 2 of 4)

Zareen, N.; Yan, H.; Hopkinson, A.; Levinger, L. Residues in the conserved His domain of fruit fly tRNase Z that function in catalysis are not involved in substrate recognition or binding (2005), J. Mol. Biol., 350, 189-199.
Organisms: Drosophila melanogaster
Protein: RNaseZ (Q8MKW7)
Substrates and products: pre-tRNAHis + H2O -> ?
KM: 0.000155 mM for pre-tRNAHis (25 mM Tris-HCl pH 7.0, 1 mM MgCl2, 1 mM DTT, 50 mM KCl at 28°C)
Source tissue: cell culture
Variants: A493T (processing efficiency similar to wild-type tRNase Z); A501T (processing efficiency similar to wild-type tRNase Z); D502T (processing efficiency reduced 7420fold compared to wild-type tRNase Z); G506A (processing efficiency reduced 11fold compared to wild-type tRNase Z); H498A (processing efficiency reduced 1950fold compared to wild-type tRNase Z); H500A (processing efficiency reduced 3379fold compared to wild-type tRNase Z); H503A (processing efficiency reduced 817fold compared to wild-type tRNase Z); H504A (processing efficiency reduced 7fold compared to wild-type tRNase Z); I494A (processing efficiency similar to wild-type tRNase Z); I505A (processing efficiency similar to wild-type tRNase Z); I508A (processing efficiency reduced 6fold compared to wild-type tRNase Z); L491A (processing efficiency reduced 7fold compared to wild-type tRNase Z); L499A (processing efficiency similar to wild-type tRNase Z); L507A (processing efficiency reduced 6fold compared to wild-type tRNase Z); Q492A (processing efficiency similar to wild-type tRNase Z); S497A (processing efficiency reduced 495fold compared to wild-type tRNase Z); V496A (processing efficiency similar to wild-type tRNase Z); Y495A (processing efficiency similar to wild-type tRNase Z)
Subunits: monomer (1 * 90000, SDS-PAGE)
Molecular weight: 82920 Da (calculated from sequence); 90000 Da (SDS-PAGE)
Cloning: expression in insect SF9 cells
Purification: His-tag fusion, Ni-affinity chromatography
Names used: tRNaseZ

Li de la Sierra-Gallay, I.; Mathy, N.; Pellegrini, O.; Condon, C. Structure of the ubiquitous 3' processing enzyme RNase Z bound to transfer RNA (2006), Nat. Struct. Mol. Biol., 13, 376-377.
Organisms: Bacillus subtilis
Protein: rnz (P54548)
Variants: H65A (the mutation was introduced at the central histidine to slow down hydrolysis of precursor tRNA during cocrystallization)
Crystal structure: cocrystallization with tRNAThr
Names used: 3' tRNase; RNase Z; tRNase Z

de la Sierra-Gallay, I.L.; Pellegrini, O.; Condon, C. Structural basis for substrate binding, cleavage and allostery in the tRNA maturase RNase Z (2005), Nature, 433, 657-661.
Organisms: Bacillus subtilis
Subunits: dimer (homodimer, crystal structure)
Crystal structure: the enzyme bears significant similarity to Zn-dependent metallo-beta-lactamases, two Zn2+ in the active site are complexed by H63, H65, D67, H68, H140, D211 and H269
Names used: 3' tRNase; ELAC2; RNaseZ

Dubrovsky, E.B.; Dubrovskaya, V.A.; Levinger, L.; Schiffer, S.; Marchfelder, A. Drosophila RNase Z processes mitochondrial and nuclear pre-tRNA 3' ends in vivo (2004), Nucleic Acids Res., 32, 255-262.
Organisms: Drosophila melanogaster
Protein: RNaseZ (Q8MKW7)
Substrates and products: pre-tRNAHis + H2O -> ? (the nuclear tRNA is processed to an mature tRNA of 72 nucleotides and a 3' trailer of 32 nucleotides); pre-tRNAIle + H2O -> ? (the mitochondrial tRNA is processed to an mature tRNA of 65 nucleotides and a 3' trailer of 75 nucleotides)
Source tissue: cell culture
Subunits: monomer (1 * 92000, SDS-PAGE)
Molecular weight: 83000 Da (calculated from sequence); 92000 Da (SDS-PAGE)
Cloning: expression in insect SF9 cells
Purification: His-tag fusion, Ni-affinity chromatography
Names used: RNaseZ

Zareen, N.; Hopkinson, A.; Levinger, L. Residues in two homology blocks on the amino side of the tRNase Z His domain contribute unexpectedly to pre-tRNA 3' end processing (2006), RNA, 12, 1104-1115.
Organisms: Drosophila melanogaster
Protein: RNaseZ (Q8MKW7)
Substrates and products: pre-tRNAHis + H2O -> ?; pre-tRNAHis-AUG + H2O -> ?; pre-tRNAHis-CCA + H2O -> ?
KM: 0.0000198 mM for pre-tRNAHis; 0.0000394 mM for pre-tRNAHis-AUG; 0.0000401 mM for pre-tRNAHis-CCA
kcat: 0.0049 s-1 for pre-tRNAHis-CCA; 0.083 s-1 for pre-tRNAHis; 0.365 s-1 for pre-tRNAHis-AUG
Source tissue: cell culture
Variants: C442A (12fold reduction of processing efficiency compared to wild-type); C467A (8fold reduction of processing efficiency compared to wild-type); D466A (1500fold reduction of processing efficiency compared to wild-type); E469A (300fold reduction of processing efficiency compared to wild-type); G438A (5000fold reduction of processing efficiency compared to wild-type); G440A (4fold reduction of processing efficiency compared to wild-type); G468A (900fold reduction of processing efficiency compared to wild-type); G470A (13fold reduction of processing efficiency compared to wild-type); G473A (8fold reduction of processing efficiency compared to wild-type); G480A (8fold reduction of processing efficiency compared to wild-type); I443A (8fold reduction of processing efficiency compared to wild-type); I475A (5fold reduction of processing efficiency compared to wild-type); K446A (25fold reduction of processing efficiency compared to wild-type); L437A (7fold reduction of processing efficiency compared to wild-type); L464A (5fold reduction of processing efficiency compared to wild-type); L465A (10fold reduction of processing efficiency compared to wild-type); L478A (11fold reduction of processing efficiency compared to wild-type); N445A (5fold reduction of processing efficiency compared to wild-type); N449A (80fold reduction of processing efficiency compared to wild-type); P444A (5fold reduction of processing efficiency compared to wild-type); Q474A (750fold reduction of processing efficiency compared to wild-type); R448A (625fold reduction of processing efficiency compared to wild-type); R477A (2600fold reduction of processing efficiency compared to wild-type); S441A (9fold reduction of processing efficiency compared to wild-type); T439A (2.5fold reduction of processing efficiency compared to wild-type); T447A (2fold reduction of processing efficiency compared to wild-type); T471A (5fold reduction of processing efficiency compared to wild-type); V450A (4fold reduction of processing efficiency compared to wild-type); V463A (6fold reduction of processing efficiency compared to wild-type); V476A (6fold reduction of processing efficiency compared to wild-type); Y472A (4fold reduction of processing efficiency compared to wild-type); Y479A (7fold reduction of processing efficiency compared to wild-type)
Names used: tRNase Z

Ishii, R.; Minagawa, A.; Takaku, H.; Takagi, M.; Nashimoto, M.; Yokoyama, S. The structure of the flexible arm of Thermotoga maritima tRNase Z differs from those of homologous enzymes (2007), Acta Crystallogr. Sect. F, 63, 637-641.
Organisms: Thermotoga maritima
Substrates and products: tRNA 3'-processing endoribonuclease, member of the metallo-beta-lactamase superfamily
Metals and ions: Zn2+ (part of active site, Zn1 ccoordinated with tetrahedral geometry and Zn2 coordinated with trigonal bipyramidal geometry, determined by crystallization)
Source tissue: cell culture
Subunits: dimer (crystallization, active site located near the dimer interface, flexible arm clamping the tRNA protrudes from the core into solution)
Crystal structure: structure of flexible arm and the zinc-bound active site determined, 1.97 A resolution, hanging-drop procedure, data collection and refinement statistics shown, flexible arm distinct from other bacterial enzymes, differences in dimer orientation probably due to unique cleavage-site specificity
Purification: prior to crystallization
Names used: tRNase Z

Spaeth, B.; Settele, F.; Schilling, O.; DAngelo, I.; Vogel, A.; Feldmann, I.; Meyer-Klaucke, W.; Marchfelder, A. Metal requirements and phosphodiesterase activity of tRNase Z enzymes (2007), Biochemistry, 46, 14742-14750.
Organisms: Arabidopsis thaliana, Drosophila melanogaster, Saccharomyces cerevisiae
Protein: AthTRZ1, wild-type and mutant variants studied [Arabidopsis thaliana]; TRZ1 (P36159) (long tRNase Z enzyme) [Saccharomyces cerevisiae]
Substrates and products: bis(p-nitrophenyl)phosphate + H2O -> p-nitrophenol + p-nitrophenyl phosphate (differentiation of tRNase Z variants by 3'-processing activity and their ability to hydrolyze the phosphodiester bond in the chromogenic phosphodiester bis(p-nitrophenyl)phosphate (bpNPP), smallest known tRNase Z substrate, fourteen variants lost ability to hydrolyze bpNPP, seven variants reveal reduced activity) [Arabidopsis thaliana]; bis(p-nitrophenyl)phosphate + H2O -> p-nitrophenol + p-nitrophenyl phosphate (no hydrolysis of the the chromogenic phosphodiester bis(p-nitrophenyl)phosphate (bpNPP) observed) [Drosophila melanogaster, Saccharomyces cerevisiae]
Metals and ions: Ca2+ (requird for in Vitro tRNA processing reaction) [Arabidopsis thaliana]; Mg2+ (2 mM, also required for in vitro tRNA processing reactions) [Arabidopsis thaliana]; Mn2+ (0.2 mM, addition of Mn2+ ions triples activity, also required for in Vitro tRNA processing reactions) [Arabidopsis thaliana]; in contrast to bis(p-nitrophenyl)phosphate hydrolysis, pre-tRNA processing requires additional metal ions, Mn2+ or Mg2+, as Zn2+ ions alone are insufficient, metal dependence of the in vitro processing reaction analyzed, bis(p-nitrophenyl)phosphate activity of the chelator-treated AthTRZ1 without (TRZ-E) and with additional metal ions tested, chelator-treated AthTRZ1 without additional metal ions reveal same activity as the nonchelator-treated AthTRZ1 [Arabidopsis thaliana]; Zn2+ (0.2 mM, addition of Zn2+ ions to the chelator-treated enzyme doubles activity, high affinity to Zn2+ even upon incubation with metal chelators, 0.76 Zn2+ ions retained per dimer) [Arabidopsis thaliana]
Inhibitors (-): bis(p-nitrophenyl)phosphate (pre-tRNA processing inhibited by bis(p-nitrophenyl)phosphate concentrations higher than 10 mM observed) [Drosophila melanogaster, Saccharomyces cerevisiae]; reaction performed with 20 microM bis(p-nitrophenyl)phosphate and 20 microM tRNA, bis(p-nitrophenyl)phosphate does not inhibit tRNA binding [Arabidopsis thaliana]
KM: 1.2 mM for bis(p-nitrophenyl)phosphate (AthTRZ1-P178A, mutant, bis(p-nitrophenyl)phosphate catalysis) [Arabidopsis thaliana]; 1.8 mM for bis(p-nitrophenyl)phosphate (AthTRZ1-R252G, mutant, bis(p-nitrophenyl)phosphate catalysis) [Arabidopsis thaliana]; 3.5 mM for bis(p-nitrophenyl)phosphate (AthTRZ1-E208A, mutant, bis(p-nitrophenyl)phosphate catalysis) [Arabidopsis thaliana]; 6 mM for bis(p-nitrophenyl)phosphate (AthTRZ1-C40G, mutant, bis(p-nitrophenyl)phosphate catalysis) [Arabidopsis thaliana]; 6.5 mM for bis(p-nitrophenyl)phosphate (AthTRZ1-F51L, mutant, bis(p-nitrophenyl)phosphate catalysis) [Arabidopsis thaliana]; 8 mM for bis(p-nitrophenyl)phosphate (AthTRZ1-G62V, mutant, bis(p-nitrophenyl)phosphate catalysis) [Arabidopsis thaliana]; 8.5 mM for bis(p-nitrophenyl)phosphate (AthTRZ1 wild-type, hydrolysis of phosphodiester bonds of bpNPP, KM value for AthTRZ1 two-fold increased relative to that of the tRNase Z of Escherichia coli) [Arabidopsis thaliana]; 13.2 mM for bis(p-nitrophenyl)phosphate (AthTRZ1-C25G, mutant, bis(p-nitrophenyl)phosphate catalysis) [Arabidopsis thaliana]; 22.2 mM for bis(p-nitrophenyl)phosphate (AthTRZ1-P64A, mutant, bis(p-nitrophenyl)phosphate catalysis) [Arabidopsis thaliana]
kcat: turnover rate of AthTRZ1 eight-fold reduced if compared to tRNAse Z of Escherichia coli [Arabidopsis thaliana]
Specific activity: in vitro tRNA processing assays, bis(p-nitrophenyl)phosphate hydrolysis assay described, in contrast to the short tRNase Z enzyme AthTRZ1 of Arabidopsis thaliana, long tRNase Z enzymes do not have bis(p-nitrophenyl)phosphate hydrolysis activity [Saccharomyces cerevisiae]; in vitro tRNA processing assays, bis(p-nitrophenyl)phosphate hydrolysis assay described, kinetic analysis shown, AthTRZ1 effective catalyst of bpNPP hydrolysis, AthTRZ1-R252G reveals ten times higher activity compared to the wild-type enzyme, in contrast to the short tRNase Z enzyme AthTRZ1, long tRNase Z enzymes do not have bis(p-nitrophenyl)phosphate hydrolysis activity [Arabidopsis thaliana]; in vitro tRNA processing assays, bpNPP hydrolysis assay described, in contrast to the short tRNase Z enzyme AthTRZ1 of Arabidopsis thaliana, long tRNase Z enzymes do not have bis(p-nitrophenyl)phosphate hydrolysis activity [Drosophila melanogaster]
Variants: C25G (variants of AthTRZ1 wild-type enzyme generated by mutagenesis) [Arabidopsis thaliana]; C40G (variants of AthTRZ1 wild-type enzyme generated by mutagenesis) [Arabidopsis thaliana]; E208A (variants of AthTRZ1 wild-type enzyme generated by mutagenesis) [Arabidopsis thaliana]; F51L (variants of AthTRZ1 wild-type enzyme generated by mutagenesis) [Arabidopsis thaliana]; G62V (variants of AthTRZ1 wild-type enzyme generated by mutagenesis) [Arabidopsis thaliana]; P178A (variants of AthTRZ1 wild-type enzyme generated by mutagenesis) [Arabidopsis thaliana]; P64A (variants of AthTRZ1 wild-type enzyme generated by mutagenesis) [Arabidopsis thaliana]; R252G (variants of AthTRZ1 wild-type enzyme generated by mutagenesis) [Arabidopsis thaliana]
Subunits: dimer [Arabidopsis thaliana]
Cloning: expressed in Escherichia coli [Drosophila melanogaster, Saccharomyces cerevisiae]; expressed in Escherichia coli, prior to electrophoretic mobility shift assay (EMSA) and cross-linking experiments [Arabidopsis thaliana]
Application: analysis (comparative studies both bis(p-nitrophenyl)phosphate hydrolysis and pre-tRNA processing of tRNase Z variants) [Arabidopsis thaliana]
Names used: AthTrz1 [Arabidopsis thaliana]; tRNase Z [Drosophila melanogaster, Arabidopsis thaliana, Saccharomyces cerevisiae]

Karkashon, S.; Hopkinson, A.; Levinger, L. tRNase Z catalysis and conserved residues on the carboxy side of the His cluster (2007), Biochemistry, 46, 9380-9387.
Organisms: Drosophila melanogaster
Protein: RNaseZ (Q8MKW7)
Substrates and products: pre-tRNAarg + H2O -> ? (the new substrate pre-tRNAArg reveals kinetic parameters with wild type tRNase Z similar to those reported for pre-tRNAHis, enzyme concentration of 25 pM)
Metals and ions: Zn2+ (binding of two zinc ions coordinated by four residues in the signature His domain, catalytically important conserved contact between Glu231 and His24 shown)
KM: kinetics of tRNase Z processing in wild-type and variants shown, effects of substitutions in conserved regions on the C-side of motif II indicated, KM-values for tested variants similar to the mean wild-type KM value of 15 nM, residues involved with metal ion binding and catalysis not directly involved with substrate recognition and binding
Specific activity: reaction kinetics of tRNase Z variants with Ala substitutions through conserved loops on the carboxy side of motif II shown, substitution of motif IV aspartate reduces catalytic efficiency more than 10000fold, Histidines in motif III, V, and the HST loop also functionally important, replacement of Glu in the HEAT loop with Ala reduces efficiency by about 1000fold
Variants: A631T (HEAT-domain-variant); C584A (motif I-variant); D610A (motif IV-variant); E630A (HEAT-domain-variant); F669A (motif V-variant); G609A (motif IV-variant); H583A (motif I-variant); H629A (HEAT-domain-variant); H646A (HST loop-variant); H668A (motif V-variant); K644A (HST loop-variant); L643A (HST loop-variant); M612A (motif IV-variant); Ala-scanning mutagenesis through five conserved loops on the carboxy side of motif II (motifs III, IV, HEAT,HST, and motif V) performed, pre-tRNA processing kinetics of the expressed variants studied; N586A (motif I-variant); P585A (motif I-variant); P613A (motif IV-variant); Q651A (HST loop-variant); Q671A (motif V-variant); R582A (motif I-variant); R642A (HST loop-variant); R672A (motif V-variant); S587A (motif I-variant); S608A (motif IV-variant); S647A (HST loop-variant); S650A (HST loop-variant); S670A (motif V-variant); T611A (motif IV-variant); T632A (HEAT-domain-variant); T645A (HST loop-variant); T648A (HST loop-variant); T667A (motif V-variant); V581A (motif I-variant); V649A (HST loop-variant); Y607A (motif IV-variant); Y673A (motif V-variant)
Cloning: baculovirus expression system, pFastbac HTA, transformation into insect cells
Purification: nickel chelate affinity purification
Names used: tRNase Z

Spaeth, B.; Canino, G.; Marchfelder, A. tRNase Z: the end is not in sight (2007), Cell. Mol. Life Sci., 64, 2404-2412.
Organisms: Arabidopsis thaliana, Caenorhabditis elegans, Danio rerio, Gallus gallus, Homo sapiens, Mus musculus, Neurospora crassa, Saccharomyces cerevisiae, Schizosaccharomyces pombe, Drosophila melanogaster
Protein: features of tRNase Z reviewed [Arabidopsis thaliana]; distribution of short and long forms of tRNase Z reviewed [Caenorhabditis elegans, Danio rerio, Gallus gallus, Homo sapiens, Mus musculus, Neurospora crassa, Saccharomyces cerevisiae, Schizosaccharomyces pombe]; RNaseZ (Q8MKW7) (distribution of short and long forms of tRNase Z reviewed) [Drosophila melanogaster]
Substrates and products: bis(p-nitrophenyl)phosphate + H2O -> p-nitrophenol + p-nitrophenyl phosphate (differentiation of tRNase Z variants by the substrate bis(p-nitrophenyl)phosphate (bpNPP) described, smallest known tRNase Z substrate) [Arabidopsis thaliana]
Metals and ions: overview of the metal ion content in the active sites of tRNase Z and metallo-beta-lactamases, metal ion requirement by cleavage of bis(p-nitrophenyl)phosphate indicated, structure of metal binding site described, key residues of the zinc site identified by mutational studies summarized [Arabidopsis thaliana]
Specific activity: in vitro processing activities of different recombinant tRNase Z enzymes with respect to CCA-containing and CCA-less pre-tRNAs summarized [Arabidopsis thaliana]
Variants: variants of tRNase Z enzymes generated by mutagenesis and properties of variants reviewed [Arabidopsis thaliana]
Names used: tRNase Z [Gallus gallus, Mus musculus, Homo sapiens, Saccharomyces cerevisiae, Neurospora crassa, Arabidopsis thaliana, Schizosaccharomyces pombe, Caenorhabditis elegans, Danio rerio, Drosophila melanogaster]; Trz [Gallus gallus, Mus musculus, Homo sapiens, Saccharomyces cerevisiae, Neurospora crassa, Arabidopsis thaliana, Schizosaccharomyces pombe, Caenorhabditis elegans, Danio rerio, Drosophila melanogaster]

Dominski, Z. Nucleases of the metallo-beta-lactamase family and their role in DNA and RNA metabolism (2007), Crit. Rev. Biochem. Mol. Biol., 42, 67-93.
Organisms: Escherichia coli, Homo sapiens
Protein: tRNase Z and other members of the metallo-beta-lactamase family reviewed, uncharacterized proteins of this family in bacteria and archaea mentioned [Escherichia coli]; tRNase Z and other members of the metallo-beta-lactamase family reviewed [Homo sapiens]
Metals and ions: metal requirements, overview [Escherichia coli, Homo sapiens]
Specific activity: involvement in 3'-end processing of pre-mRNAs, additional roles in 3'-end processing of RNA precursors, DNA repair, V(D)J recombination, and telomere maintenance reviewed [Escherichia coli]; involvement in 3'-end processing of pre-mRNAs, roles in 3'-end processing of RNA precursors, DNA repair, V(D)J recombination, and telomere maintenance reviewed, linkage to human disease given, overview [Homo sapiens]
Crystal structure: structural features of tRNase Z summarized, overview [Homo sapiens]; structural features summarized [Escherichia coli]
Names used: tRNase Z [Escherichia coli, Homo sapiens]

Redko, Y.; Li de Lasierra-Gallay, I.; Condon, C. When alls zed and done: the structure and function of RNase Z in prokaryotes (2007), Nat. Rev. Microbiol., 5, 278-286.
Organisms: Aspergillus nidulans, Bombyx mori, Caenorhabditis elegans, Drosophila melanogaster, Xenopus laevis, Bacillus subtilis, Bacteroides fragilis, Bradyrhizobium japonicum, Chlamydia trachomatis, Clostridium acetobutylicum, Clostridium spp., Deinococcus radiodurans, Haloquadratum walsbyi, Lacticaseibacillus casei, Listeria monocytogenes, Methanocaldococcus jannaschii, Methanococcoides burtonii, Mycobacterium tuberculosis, Myxococcus xanthus, Nanoarchaeum equitans, Prochlorococcus marinus, Saccharolobus solfataricus, Staphylococcus aureus, Streptococcus pneumoniae, Streptomyces coelicolor, Treponema pallidum, Escherichia coli, Saccharomyces cerevisiae, Thermotoga maritima
Protein: tRNase Z, overview [Aspergillus nidulans, Bombyx mori, Caenorhabditis elegans, Drosophila melanogaster, Xenopus laevis]; rnz (P54548) (tRNase Z in prokaryotes, overview) [Bacillus subtilis]; tRNase Z in prokaryotes and archae, overview [Bacteroides fragilis, Bradyrhizobium japonicum, Chlamydia trachomatis, Clostridium acetobutylicum, Clostridium spp., Deinococcus radiodurans, Haloquadratum walsbyi, Lacticaseibacillus casei, Listeria monocytogenes, Methanocaldococcus jannaschii, Methanococcoides burtonii, Mycobacterium tuberculosis, Myxococcus xanthus, Nanoarchaeum equitans, Prochlorococcus marinus, Saccharolobus solfataricus, Staphylococcus aureus, Streptococcus pneumoniae, Streptomyces coelicolor, Treponema pallidum]; tRNase Z in prokaryotes, overview [Escherichia coli, Saccharomyces cerevisiae, Thermotoga maritima]
Substrates and products: bis(p-nitrophenyl)phosphate + H2O -> p-nitrophenol + p-nitrophenyl phosphate (evidences for sigmoidal saturation kinetics with the small chromogenic phosphodiester substrate reviewed) [Escherichia coli]
Specific activity: evidences for sigmoidal saturation kinetics discussed [Escherichia coli]
Crystal structure: structures of free and RNA-bound prokaryotic tRNase Z proteins compared, overview, electrostatic surface representation, catalytic site and cleavage mechanism indicated, overview [Escherichia coli]
Names used: tRNase Z [Drosophila melanogaster, Staphylococcus aureus, Chlamydia trachomatis, Escherichia coli, Saccharomyces cerevisiae, Bombyx mori, Aspergillus nidulans, Bradyrhizobium japonicum, Streptococcus pneumoniae, Lacticaseibacillus casei, Xenopus laevis, Caenorhabditis elegans, Mycobacterium tuberculosis, Bacteroides fragilis, Myxococcus xanthus, Streptomyces coelicolor, Saccharolobus solfataricus, Clostridium spp., Clostridium acetobutylicum, Methanocaldococcus jannaschii, Thermotoga maritima, Deinococcus radiodurans, Listeria monocytogenes, Treponema pallidum, Prochlorococcus marinus, Bacillus subtilis, Nanoarchaeum equitans, Haloquadratum walsbyi, Methanococcoides burtonii]; Trz [Escherichia coli]

Minagawa, A.; Takaku, H.; Ishii, R.; Takagi, M.; Yokoyama, S.; Nashimoto, M. Identification by Mn2+ rescue of two residues essential for the proton transfer of tRNase Z catalysis (2006), Nucleic Acids Res., 34, 3811-3818.
Organisms: Thermotoga maritima
Substrates and products: pre-tRNAArg(74CCA76) + H2O -> ? (reaction kinetics for in vitro 3'-processing using engineered enzyme variants, in presence of 10 mM Mg2+ or of 0.2 mM Mn2+); pre-tRNAArg(74GUG76) + H2O -> ? (cleavage of pre-tRNAArg(74GUG76) by engineered variants about 7 to more than 16fold less efficient than that of pre-tRNAArg(74CCA76))
Metals and ions: Co2+ (0.2 mM, no rescue of lost tRNase Z activity observed); Cu2+ (0.2 mM, no rescue of lost tRNase Z activity observed); Mg2+ (10 mM, reaction kinetics indicated, cleavage by each variant in the presence of Mg2+ hardly detected, binding to pre-tRNA observed, essential for activity); Mn2+ (0.2 mM, reaction kinetics indicated, essential for activity, Mn2+ ions restore a lost Mg2+ dependent activity with two exceptions of the Asp52Ala and His222Ala substitutions); Zn2+ (0.2 mM, no rescue of lost tRNase Z activity observed)
Specific activity: reaction kinetics for in vitro 3'-processing of pre-tRNAArg(74CCA76) and pre-tRNAArg(74GUG76) in the presence of 10mM Mg2+ or 0.2 mM Mn2+ shown
Variants: D190A (in vitro 3'-processing in the presence of 10mM Mg2+ or 0.2 mM Mn2+); D25A (in vitro 3'-processing in the presence of 10mM Mg2+ or 0.2 mM Mn2+); D52A (in vitro 3'-processing in the presence of 10mM Mg2+ or 0.2 mM Mn2+); F11P (in vitro 3'-processing in the presence of 10mM Mg2+ or 0.2 mM Mn2+); H134A (in vitro 3'-processing in the presence of 10mM Mg2+ or 0.2 mM Mn2+); H222A (in vitro 3'-processing in the presence of 10mM Mg2+ or 0.2 mM Mn2+); H244A (in vitro 3'-processing in the presence of 10mM Mg2+ or 0.2 mM Mn2+); H48A (in vitro 3'-processing in the presence of 10mM Mg2+ or 0.2 mM Mn2+); H50A (in vitro 3'-processing in the presence of 10mM Mg2+ or 0.2 mM Mn2+); H53A (in vitro 3'-processing in the presence of 10mM Mg2+ or 0.2 mM Mn2+)
Temperature optimum: 60 °C (assay at)
Crystal structure: four-layer alpha-beta/beta-alpha sandwich fold determined
Cloning: expressed in Escherichia coli, pQE-80L vector used for generation of engineered variants containing a single amino acid substitution, His-tagging
Purification: gel filtration
Names used: tRNase Z

Ceballos, M.; Vioque, A. tRNase Z (2007), Protein Pept. Lett., 14, 137-145.
Organisms: Arabidopsis thaliana, Bacillus subtilis, Escherichia coli, Homo sapiens, Methanocaldococcus jannaschii, Thermotoga maritima, Synechocystis sp.
Protein: tRNase Z, overview [Arabidopsis thaliana, Bacillus subtilis, Escherichia coli, Homo sapiens, Methanocaldococcus jannaschii, Thermotoga maritima]; PCC6803, tRNase Z, overview [Synechocystis sp.]
Substrates and products: bis(p-nitrophenyl)phosphate + H2O -> p-nitrophenol + p-nitrophenyl phosphate (bpNPP substrate, phosphodiesterase activities of tRNase Z on small chromogenic substrates mentioned, structural features of potential model substrates indicated) [Escherichia coli]; thymidine-5-p-nitrophenyl phosphate + H2O -> p-nitrophenol + TMP (TpNPP substrate, phosphodiesterase activities of tRNase Z on small chromogenic substrates mentioned, structural features of potential model substrates indicated) [Escherichia coli]
Metals and ions: metal binding sites in tRNase Z and metallo-beta-lactamases described [Escherichia coli]
Specific activity: in vitro processing activities of different recombinant tRNase Z enzymes with respect to CCA-containing and CCA-less pre-tRNAs reviewed [Escherichia coli]; in vitro processing activities of different recombinant tRNase Z enzymes with respect to CCA-containing and CCA-less pre-tRNAs reviewed, involvement in potential futile cycles in tRNA 3'-processing shown [Bacillus subtilis]
Crystal structure: crystal structure of different tRNase Z enzymes with regard to canonical sequence motifs reviewed, overview about substrate recognition and cleavage sites of tRNase Z given [Bacillus subtilis, Escherichia coli]
Names used: tRNase Z [Bacillus subtilis, Escherichia coli, Homo sapiens, Arabidopsis thaliana, Methanocaldococcus jannaschii, Synechocystis sp., Thermotoga maritima]; Trz [Bacillus subtilis, Escherichia coli, Homo sapiens, Arabidopsis thaliana, Methanocaldococcus jannaschii, Synechocystis sp., Thermotoga maritima]

Spaeth, B.; Schubert, S.; Lieberoth, A.; Settele, F.; Schuetz, S.; Fischer, S.; Marchfelder, A. Two archaeal tRNase Z enzymes: similar but different (2008), Arch. Microbiol., 190, 301-308.
Organisms: Haloferax volcanii, Pyrococcus furiosus
Metals and ions: Mn2+ [Haloferax volcanii]
Inhibitors (-): KCl (>100 mM, in vitro) [Haloferax volcanii]; MgCl2 (>60 mM, in vitro) [Haloferax volcanii]
Subunits: homodimer [Haloferax volcanii]
Molecular weight: 37000 Da (by SDS-PAGE, 35000 calculated) [Pyrococcus furiosus]
pH optimum: 5.5 [Haloferax volcanii]; 7 [Pyrococcus furiosus]
Temperature optimum: 37 °C [Haloferax volcanii]; 50 °C [Pyrococcus furiosus]
pI: 4.9 [Haloferax volcanii]; 8.9 [Pyrococcus furiosus]
Cloning: S-tag [Pyrococcus furiosus, Haloferax volcanii]
Purification: more than 90% pure according to SDS-PAGE [Pyrococcus furiosus, Haloferax volcanii]
Names used: tRNase Z [Pyrococcus furiosus, Haloferax volcanii]

Elbarbary, R.A.; Takaku, H.; Nashimoto, M. Functional analyses for tRNase Z variants: an aspartate and a histidine in the active site are essential for the catalytic activity (2008), Biochim. Biophys. Acta, 1784, 2079-2085.
Organisms: Bacillus subtilis, Escherichia coli, Homo sapiens, Mus musculus
Source tissue: testis [Mus musculus]
Variants: A541T (seems to be associated with the occurrence of prostate cancer) [Homo sapiens]; D211A (Asp(II), active site residue) [Bacillus subtilis]; D212A (Asp(II) active site residue) [Escherichia coli]; D515A (tested for activity in presence of Mg2+ or Mn2+) [Homo sapiens]; D550A (Asp(I), active site residue) [Homo sapiens]; D666A (Asp(II), active site residue) [Homo sapiens]; D67A (Asp(I), active site residue) [Bacillus subtilis]; D68A (Asp(I), active site residue) [Escherichia coli]; E518A (tested for activity in presence of Mg2+ or Mn2+) [Homo sapiens]; E89A (influence on activity tested) [Homo sapiens]; F109S (influence on activity tested) [Homo sapiens]; G120Y (influence on activity tested) [Homo sapiens]; G281Y (influence on activity tested) [Homo sapiens]; G554L (tested for activity in presence of Mg2+ or Mn2+) [Homo sapiens]; H140A (His(IV), active site residue) [Bacillus subtilis]; H141A (His(IV), active site residue) [Escherichia coli]; H247A (His(V), active site residue) [Bacillus subtilis]; H248A (His(V), active site residue) [Escherichia coli]; H269A (His(VI), active site residue) [Bacillus subtilis]; H270A (His(VI), active site residue) [Escherichia coli]; H546A (His(I), active site residue) [Homo sapiens]; H548A (His(II), active site residue) [Homo sapiens]; H551A (His(III), active site residue) [Homo sapiens]; H63A (His(I), active site residue) [Bacillus subtilis]; H64A (His(I), active site residue) [Escherichia coli]; H65A (His(II), active site residue) [Bacillus subtilis]; H66A (His(II), active site residue) [Escherichia coli]; H685A (tested for activity in presence of Mg2+ or Mn2+) [Homo sapiens]; H68A (His(III), active site residue) [Bacillus subtilis]; H69A (His(III), active site residue) [Escherichia coli]; H702A (His(V), active site residue) [Homo sapiens]; H724A (His(VI), active site residue) [Homo sapiens]; K282A (influence on activity tested) [Homo sapiens]; L539A (tested for activity in presence of Mg2+ or Mn2+) [Homo sapiens]; P493A (tested for activity in presence of Mg2+ or Mn2+) [Homo sapiens]; R497A (tested for activity in presence of Mg2+ or Mn2+) [Homo sapiens]; R718H (seems to be associated with the occurrence of prostate cancer) [Homo sapiens]; S217L (seems to be associated with the occurrence of prostate cancer) [Homo sapiens]; T520Q (tested for activity in presence of Mg2+ or Mn2+) [Homo sapiens]
Cloning: His-tag [Bacillus subtilis, Escherichia coli]; lacking the N-terminal 30 amino acids, His-tag [Homo sapiens]; shorter and longer C-termini, His-tag [Mus musculus]
Names used: tRNase Z [Bacillus subtilis, Mus musculus, Escherichia coli, Homo sapiens]

Takahashi, M.; Takaku, H.; Nashimoto, M. Regulation of the human tRNase ZS gene expression (2008), FEBS Lett., 582, 2532-2536.
Organisms: Homo sapiens
Localisation: cytosol (short form of tRNase Z)
Source tissue: HeLa cell
Names used: tRNase Z

Takaku, H.; Nashimoto, M. Escherichia coli tRNase Z can shut down growth probably by removing amino acids from aminoacyl-tRNAs (2008), Genes Cells, 13, 1087-1097.
Organisms: Escherichia coli
Names used: tRNase Z

Minagawa, A.; Ishii, R.; Takaku, H.; Yokoyama, S.; Nashimoto, M. The flexible arm of tRNase Z is not essential for pre-tRNA binding but affects cleavage site selection (2008), J. Mol. Biol., 381, 289-299.
Organisms: Bacillus subtilis, Escherichia coli, Pyrobaculum aerophilum, Thermoplasma acidophilum, Thermotoga maritima
Variants: K162L (residue at the flexible arm of tRNase Z) [Thermotoga maritima]; K162L/R166L/K169L (residues at the flexible arm of tRNase Z) [Thermotoga maritima]; K162R (residue at the flexible arm of tRNase Z) [Thermotoga maritima]; K169L (residue at the flexible arm of tRNase Z) [Thermotoga maritima]; K169R (residue at the flexible arm of tRNase Z) [Thermotoga maritima]; Q44S (very low activity) [Pyrobaculum aerophilum]; Q44S/Q46T (double mutant, cleavage of human pre-tRNA(Arg) after U75, very inefficiently) [Escherichia coli]; Q45S/Q47T (very low activity) [Thermoplasma acidophilum]; R166L (residue at the flexible arm of tRNase Z) [Thermotoga maritima]; S31Q (cleavage site selection affected) [Thermotoga maritima]; S31Q/T33Q (cleavage site analyzed) [Thermotoga maritima]; T33Q (cleavage site selection affected) [Thermotoga maritima]
Cloning: His-tag [Bacillus subtilis, Escherichia coli, Thermoplasma acidophilum, Thermotoga maritima, Pyrobaculum aerophilum]
Names used: tRNase Z [Bacillus subtilis, Escherichia coli, Thermoplasma acidophilum, Thermotoga maritima, Pyrobaculum aerophilum]